Reaction: (4R)-4-hydroxysphinganine ceramide,ferrocytochrome-b5:oxygen oxidoreductase (fatty acyl 2-hydroxylating)
KEGG reaction R11001

Equation:
Phytoceramide + 2 Ferrocytochrome b5 + Oxygen + 2 H+ <=> (2'R)-2'-Hydroxyphytoceramide + 2 Ferricytochrome b5 + H2O

Compounds:
H2O (C00001, H2O)
Oxygen (C00007, O2)
H+ (C00080, H)
Ferricytochrome b5 (C00996)
Ferrocytochrome b5 (C00999)
Phytoceramide (C12145, C19H38NO4R)
(2'R)-2'-Hydroxyphytoceramide (C21020, C20H40NO5R)

Enzymes:
4-hydroxysphinganine ceramide fatty acyl 2-hydroxylase (EC 1.14.18.6)
